Pnlip, pancreatic lipase (Mus musculus)
=======================================

Lipid-related gene in the LIPID MAPS Proteome Database (LMP002539). Gene ID 69060. UniProt Q6P8U6.

Synonyms: 1810007A24Rik; PL; PTL
Map Location: 19 D2 19 54.46 cM
EC Number: 3.1.1.3
Catalytic Activity: Triacylglycerol + H(2)O = diacylglycerol + a carboxylate. {ECO:0000269 PubMed:10769148}.
Function: Plays an important role in fat metabolism. It preferentially splits the esters of long-chain fatty acids at positions 1 and 3, producing mainly 2-monoacylglycerol and free fatty acids, and shows considerably higher activity against insoluble emulsified substrates than against soluble ones (By similarity). {ECO:0000250}.
Induction: By colipase/CLPS in the presence of bile salts.
Similarity: Belongs to the AB hydrolase superfamily. Lipase family. {ECO:0000305}.
Similarity: Contains 1 PLAT domain. {ECO:0000255 PROSITE- ProRule:PRU00152}.
Subcellular Location: Secreted {ECO:0000250}.
Tissue Specificity: Pancreas. {ECO:0000269 PubMed:10769148}.
KEGG pathways: Fat digestion and absorption; Pancreatic secretion; Vitamin digestion and absorption
GO function: metal ion binding (IEA); triglyceride lipase activity (IEA)
GO process: intestinal cholesterol absorption (IMP); lipid catabolic process (IEA)
GO component: extracellular region (IEA)
Domains: Alpha/Beta hydrolase fold; Lipase, N-terminal; Lipase/lipooxygenase, PLAT/LH2; Lipoprotein_lipase_LIPH; PLAT/LH2 domain; Pancreatic lipase; Triacylglycerol lipase family